RRP8 (SGD:S000002490)
GO-CAM causal activity model. Organism: Saccharomyces cerevisiae S288C.

Annotated activities:
- RRP8 acts in rRNA processing [genetic interaction, mutant phenotype: PMID 10864042]
- RRP8 acts in positive regulation of macroautophagy [direct assay: PMID 42614733]
- RRP8 acts in rRNA methylation [mutant phenotype: PMID 23180764]
- RRP8 acts in ribosomal large subunit biogenesis [genetic interaction: PMID 23180764]
- RRP8 has rRNA (adenine) methyltransferase activity [mutant phenotype: PMID 23180764]
Other statements:
- RRP8 (located in nucleolus) [direct assay: PMID 10864042]
- RRP8 (located in nucleolus) [direct assay: PMID 23180764]